MNXR191290: Mannitol-1-phosphate 5-dehydrogenase

Reaction: NADH + beta-D-fructose 6-phosphate + H(+) = NAD(+) + D-mannitol 1-phosphate
Mass and charge balanced.
Compounds:
- NADH (MNXM10; chebi:57945), C21H27N7O14P2, charge -2, SMILES NC(=O)C1=CN([C@@H]2O[C@H](COP(=O)([O-])OP(=O)([O-])OC[C@H]3O[C@@H](N4C=NC5=C4N=CN=C5N)[C@H](O)[C@@H]3O)[C@@H](O)[C@H]2O)C=CC1
- beta-D-fructose 6-phosphate (MNXM1107898; chebi:57634), C6H11O9P, charge -2, SMILES O=P([O-])([O-])OC[C@H]1O[C@](O)(CO)[C@@H](O)[C@@H]1O
- H(+) (MNXM1; mnx:PROTON), H, charge 1, SMILES [H+]
- NAD(+) (MNXM8; chebi:57540), C21H26N7O14P2, charge -1, SMILES NC(=O)C1=CC=C[N+]([C@@H]2O[C@H](COP(=O)([O-])OP(=O)([O-])OC[C@H]3O[C@@H](N4C=NC5=C4N=CN=C5N)[C@H](O)[C@@H]3O)[C@@H](O)[C@H]2O)=C1
- D-mannitol 1-phosphate (MNXM90126; chebi:61381), C6H13O9P, charge -2, SMILES O=P([O-])([O-])OC[C@@H](O)[C@@H](O)[C@H](O)[C@H](O)CO
EC numbers: 1.1.1.140 (sorbitol-6-phosphate 2-dehydrogenase); 1.1.1.17 (mannitol-1-phosphate 5-dehydrogenase)

The same reaction in each source database:
- BiGG M1PD (Mannitol-1-phosphate 5-dehydrogenase): D-Fructose 6-phosphate + H+ + Nicotinamide adenine dinucleotide - reduced = D-Mannitol 1-phosphate + Nicotinamide adenine dinucleotide
- KEGG R00758 (D-mannitol-1-phosphate:NAD+ 5-oxidoreductase): D-Mannitol 1-phosphate + NAD+ <=> D-Fructose 6-phosphate + NADH + H+
- KEGG R02703 (D-mannitol-1-phosphate:NAD+ 5-oxidoreductase): D-Mannitol 1-phosphate + NAD+ <=> beta-D-Fructose 6-phosphate + NADH + H+
- MetaCyc MANNPDEHYDROG-RXN: D-mannitol 1-phosphate + NAD+ <=> H+ + beta-D-fructofuranose 6-phosphate + NADH
- Rhea 19661: D-mannitol 1-phosphate + NAD(+) = beta-D-fructose 6-phosphate + NADH + H(+)
- ModelSEED rxn00546 (D-Mannitol-1-phosphate:NAD+ 5-oxidoreductase; R00758; mannitol-1-phosphate 5-dehydrogenase): NAD + D-mannitol, 1-(dihydrogenphosphate) = NADH + H+ + D-fructose-6-phosphate
- ModelSEED rxn03886 (D-sorbitol-6-phosphate:NAD 2-oxidoreductase; D-sorbitol-6-phosphate:NAD+ 2-oxidoreductase; R05607; sorbitol-6-phosphate dehydrogenase): NAD + D-glucitol 6-phosphate = NADH + H+ + D-fructose-6-phosphate
- ModelSEED rxn13933 (mannitol-1-phosphate 5-dehydrogenase; D-Mannitol-1-phosphate:NAD+ 5-oxidoreductase; M1PD): NAD + D-mannitol, 1-(dihydrogenphosphate) = NADH + H+ + D-fructose-6-phosphate
- ModelSEED rxn13943 (mannitol-1-phosphate 5-dehydrogenase; D-Mannitol-1-phosphate:NAD+ 5-oxidoreductase): NAD + D-mannitol, 1-(dihydrogenphosphate) = NADH + H+ + D-fructose-6-phosphate
- ModelSEED rxn15354 (D-Mannitol-1-phosphate:NAD+ 5-oxidoreductase; D-glucitol-6-phosphate dehydrogenase; D-sorbitol 6-phosphate dehydrogenase; D-sorbitol-6-phosphate dehydrogenase; D-sorbitol-6-phosphate:NAD+ 2-oxidoreductase; R02703; ketosephosphate reductase; sorbitol-6-P-dehydrogenase; sorbitol-6-phosphate 2-dehydrogenase): NAD + D-glucitol 6-phosphate = NADH + H+ + beta-D-Fructose 6-phosphate
- ModelSEED rxn15656 (D-sorbitol-6-phosphate:NAD+ 2-oxidoreductase; D-sorbitol-6-phosphate:NAD 2-oxidoreductase; R07133; sorbitol-6-phosphate dehydrogenase): NAD + D-glucitol 6-phosphate = NADH + H+ + D-fructose-6-phosphate
- ModelSEED rxn20181 (D-mannitol-1-phosphate:NAD+ 5-oxidoreductase; D-Mannitol-1-phosphate:NAD+ 5-oxidoreductase; D-mannitol-1-phosphate dehydrogenase; MANNPDEHYDROG-RXN.c; fructose 6-phosphate reductase; hexose reductase; mannitol 1-phosphate dehydrogenase; mannitol-1-phosphate 5-dehydrogenase): NAD + D-mannitol, 1-(dihydrogenphosphate) = NADH + H+ + beta-D-Fructose 6-phosphate
